NagQ regulon
Burkholderia vietnamiensis G4, RegPrecise 3

Biological process: N-acetylglucosamine utilization
Effector: N-acetylglucosamine
Regulator family: GntR/Others
Regulator locus tag: Bcep1808_2929
Regulog: NagQ - Burkholderia
Regulator type: Transcription factor
Regulation mode: repressor
Size: 5 genes in 1 operons
Method: comparative genomics reconstruction; positions are relative to the first gene's start codon

Regulated operons:
- nagQ-nagA-nagB2-ptsI-nagE. Site: TGGTATTATGGTGGTTAT at -72 (score 4.9). Genes: nagQ (Bcep1808_2929): Ttranscriptional regulator of N-Acetylglucosamine utilization, GntR family; nagA (Bcep1808_2928): N-acetylglucosamine-6-phosphate deacetylase (EC 3.5.1.25); nagB2 (Bcep1808_2927): Glucosamine-6-phosphate deaminase [isomerizing], alternative (EC 3.5.99.6); ptsI (Bcep1808_2926): PTS system, glucose-specific IIA component (EC 2.7.1.69) / Phosphocarrier protein of PTS system / Phosphoenolpyruvate-protein phosphotransferase of PTS system (EC 2.7.3.9); nagE (Bcep1808_2925): PTS system, N-acetylglucosamine-specific IIA component (EC 2.7.1.69) / PTS system, N-acetylglucosamine-specific IIB component (EC 2.7.1.69) / PTS system, N-acetylglucosamine-specific IIC component (EC 2.7.1.69).
